Maged1 (MGI:MGI:1930187)
GO-CAM causal activity model. Organism: Mus musculus.

Annotated activities:
- Maged1 acts causally upstream of or within positive regulation of apoptotic signaling pathway [PMID 17488777]
- Maged1 acts causally upstream of or within negative regulation of protein localization to nucleus [PMID 17488777]
- Maged1 acts causally upstream of or within regulation of transcription by RNA polymerase II [PMID 11084035]
- Maged1 has protein binding; input Aatf [PMID 17488777]
- Maged1 has protein binding; input Pja1 [PMID 11959851]
- Maged1 has protein binding; input Dlx5 [PMID 11084035]
- Maged1 has protein binding; input Pja2 [PMID 11959851]
- Maged1 has transcription coactivator activity [PMID 11084035]